MNXR113789: S-adenosyl-L-methionine:salicylate 1-O-methyltransferase

Reaction: S-adenosyl-L-homocysteine + methyl salicylate = S-adenosyl-L-methionine + salicylate
Mass and charge balanced.
Compounds:
- S-adenosyl-L-homocysteine (MNXM1102167; chebi:57856), C14H20N6O5S, charge 0, SMILES NC1=NC=NC2=C1N=CN2[C@@H]1O[C@H](CSCC[C@H]([NH3+])C(=O)[O-])[C@@H](O)[C@H]1O
- methyl salicylate (MNXM12250; chebi:31832), C8H8O3, charge 0, SMILES COC(=O)C1=C(O)C=CC=C1
- S-adenosyl-L-methionine (MNXM1363767; chebi:59789), C15H23N6O5S, charge 1, SMILES C[S+](CC[C@H]([NH3+])C(=O)[O-])C[C@H]1O[C@@H](N2C=NC3=C2N=CN=C3N)[C@H](O)[C@@H]1O
- salicylate (MNXM730078; chebi:30762), C7H5O3, charge -1, SMILES O=C([O-])C1=C(O)C=CC=C1
EC numbers: 2.1.1.274 (salicylate carboxymethyltransferase)

The same reaction in each source database:
- KEGG R10448 (S-adenosyl-L-methionine:salicylate 1-O-methyltransferase): S-Adenosyl-L-methionine + Salicylate <=> S-Adenosyl-L-homocysteine + Methyl salicylate
- MetaCyc RXN-6723: S-adenosyl-L-methionine + salicylate => methylsalicylate + S-adenosyl-L-homocysteine
- Rhea 36095: salicylate + S-adenosyl-L-methionine = methyl salicylate + S-adenosyl-L-homocysteine
- ModelSEED rxn24199 (RXN-6723.c; S-adenosyl-L-methionine:salicylate 1-O-methyltransferase): S-Adenosyl-L-methionine + SALC = S-Adenosyl-homocysteine + Methyl salicylate
